Organism: Pseudomonas aeruginosa PAO1
Location: Cytoplasm
General function: Involved in coproporphyrinogen oxidase activity
Specific function: Key enzyme in heme biosynthesis. Catalyzes the oxidative decarboxylation of propionic acid side chains of rings A and B of coproporphyrinogen III

## Metabolites
Carbon dioxide; Coproporphyrin III; Coproporphyrinogen III; Hydrogen ion; Oxygen; Protoporphyrinogen IX; Water

## Gene Ontology
Function: catalytic activity; coproporphyrinogen oxidase activity; oxidoreductase activity; oxidoreductase activity, acting on the CH-CH group of donors; oxidoreductase activity, acting on the CH-CH group of donors, oxygen as acceptor
Process: metabolic process; nitrogen compound metabolic process; oxidation reduction; porphyrin biosynthetic process; porphyrin metabolic process; tetrapyrrole metabolic process

Protein: Coproporphyrinogen-III oxidase, aerobic (hemF, PA0024); also called Coprogen oxidase, Coproporphyrinogenase